Regulon: FruR regulon
Organism: Bacillus licheniformis DSM 13
Source: RegPrecise 3
Regulator type: Transcription factor
Size: 3 genes in 1 operons
Method: comparative genomics reconstruction; positions are relative to the first gene's start codon
Biological process: Fructose utilization
Effector: Fructose-6-phosphate
Regulator family: DeoR
Regulator locus tag: BLi01652
Regulog: FruR - Bacillales

Regulated operons:
- fruR-fruK-fruA. Sites: TGAAAGATTT-(0)-TGATGGTTAT at -116 (score 8); TGAATGAATT-(0)-TGAAAGATTT at -96 (score 8.6). Genes: fruR (BLi01652): Transcriptional regulator of fructose utilization, DeoR family; fruK (BLi01653): 1-phosphofructokinase (EC 2.7.1.56); fruA (BLi01654): PTS system, fructose-specific IIA component (EC 2.7.1.69) / PTS system, fructose-specific IIB component (EC 2.7.1.69) / PTS system, fructose-specific IIC component (EC 2.7.1.69).
